Glutathione: A Samsonian life-sustaining small molecule that protects against oxidative stress, ageing and damaging inflammation
Glutathione: A Samsonian life-sustaining small molecule that protects against oxidative stress, ageing and damaging inflammation. Carlos A. Labarrere, et al. Front Nutr. 2022;9:1007816. PMC9664149, F9

Severe acute respiratory syndrome coronavirus-2 (SARS-CoV-2) enhances oxidative stress and atherosclerosis progression. (1) SARS-CoV-2 structure. (2) SARS-CoV-2 viruses facilitate oxidative stress and inflammation in the arterial intima. Native C-reactive protein (nCRP), a marker of severe SARS-CoV-2 produced in liver, macrophages, lymphocytes, smooth muscle cells (SMC) and other cells, promotes inflammation through monomeric CRP (mCRP) enhancing intimal oxidative stress. SARS-CoV-2 binds macrophage toll-like receptor (TLR) 4 and facilitates nicotinamide adenine dinucleotide phosphate (NADP)H oxidase 2 (Nox2) activity and superoxide (O2–) production causing cysteine oxidation, disulfide bridge formation and S-glutathionylation. Xanthine oxidase (XO) and inhibition of superoxide dismutase (SOD)/catalase further facilitate O2– cellular activity. SARS-CoV-2 can bind TLRs 2 and 4 and activate transcription factors like nuclear factor (NF)-κB facilitating cytokine storm and hyperinflammation. Excessive mitochondrial reactive oxygen species (ROS) generation further enhances cytokine production. CRP (nCRP, mCRP) can facilitate macrophage and neutrophil uptake of SARS-CoV-2-infected apoptotic cells through Fcγ and Fcα receptors, respectively (FcRs). Oxidative stress also activates the Kelch-like ECH-associated protein 1 (Keap1)-Nuclear factor erythroid 2-related factor 2 (Nrf2)-antioxidant response element (ARE) redox regulator pathway in monocytes [see (3) and macrophages (2)], releasing Nrf2 to regulate the expression of genes that control antioxidant enzymes like glutathione S-transferase (GST), facilitating glutathione (GSH) activity. Macrophages, T-lymphocytes, neutrophils and SMCs can generate mCRP increasing inflammation. (3) Monocytes, macrophages, neutrophils, endothelial cells and microparticles can generate mCRP, increase superoxide (O2–) and ROS formation and reactive nitrogen species like peroxinitrite (ONOO–), and tissue factor (TF) expression enhancing oxidation, inflammation and thrombosis. TLR 4-mediated SARS-CoV-2-binding to platelets promotes thrombosis, mCRP binding to lipid rafts and FcγRs enhances inflammation and endothelial activation allows intimal cell migration. (4) Foam cells and smooth muscle cells associated with atherosclerotic plaques enhance ROS formation, cytokine release and tissue factor (TF)-mediated fibrin deposition. Abbreviations: MAPK/ERK, mitogen-activated protein kinases/extracellular signal-regulated kinases; AT1R, angiotensin II type 1 receptor; PC, phosphorylcholine; LPC, lysophosphatidylcholine; MPO, myeloperoxidase; nnCRP, non-native CRP; TNF, tumor necrosis factor; IL, interleukin; ACE, angiotensin converting enzyme; MyD88/TRIF, myeloid differentiation primary response 88/TIR-domain-containing adapter-inducing interferon-β; PI3K/Akt: phosphatidylinositol-3-kinase/protein kinase B; MAPK, mitogen-activated protein kinase; AP-1, activator protein 1; CD31, cluster of differentiation 31; ICAM-1, intercellular adhesion molecule-1; Mac-1, macrophage-1 antigen; PSGL-1, P-selectin glycoprotein ligand-1; HLA-DR, human leukocyte antigen–DR isotype. Reprinted from Labarrere and Kassab ().
